ginsenoside Rg2
Mus musculus, Comparative Toxicogenomics Database, MeSH C026474

Ginsenoside Rg2 results in decreased expression of protein:
- Sqstm1 (PMID 27305347)

Interactions in context:
- ginsenoside Rg2 inhibits the reaction [BECN2 protein binds to GPRASP1 protein] (PMID 27305347)

Effects on cell and tissue processes:
- ginsenoside Rg2 inhibits the reaction [[(3R)-((2,3-dihydro-5-methyl-3-((4-morpholinyl)methyl)pyrrolo-(1,2,3-de)-1,4-benzoxazin-6-yl)(1-naphthalenyl))methanone results in increased response to organic substance] inhibits the reaction [(3R)-((2,3-dihydro-5-methyl-3-((4-morpholinyl)methyl)pyrrolo-(1,2,3-de)-1,4-benzoxazin-6-yl)(1-naphthalenyl))methanone results in decreased behavioral response to pain]], in Extremities (PMID 27305347)
- ginsenoside Rg2 results in increased positive regulation of autophagosome assembly, in Brain (PMID 27305347)
- ginsenoside Rg2 inhibits the reaction [[(3R)-((2,3-dihydro-5-methyl-3-((4-morpholinyl)methyl)pyrrolo-(1,2,3-de)-1,4-benzoxazin-6-yl)(1-naphthalenyl))methanone results in increased response to organic substance] inhibits the reaction [(3R)-((2,3-dihydro-5-methyl-3-((4-morpholinyl)methyl)pyrrolo-(1,2,3-de)-1,4-benzoxazin-6-yl)(1-naphthalenyl))methanone results in increased positive regulation of ERK1 and ERK2 cascade]], in Brain (PMID 27305347)
- ginsenoside Rg2 inhibits the reaction [[(3R)-((2,3-dihydro-5-methyl-3-((4-morpholinyl)methyl)pyrrolo-(1,2,3-de)-1,4-benzoxazin-6-yl)(1-naphthalenyl))methanone results in increased response to organic substance] inhibits the reaction [(3R)-((2,3-dihydro-5-methyl-3-((4-morpholinyl)methyl)pyrrolo-(1,2,3-de)-1,4-benzoxazin-6-yl)(1-naphthalenyl))methanone results in increased positive regulation of JNK cascade]], in Brain (PMID 27305347)
- ginsenoside Rg2 inhibits the reaction [(3R)-((2,3-dihydro-5-methyl-3-((4-morpholinyl)methyl)pyrrolo-(1,2,3-de)-1,4-benzoxazin-6-yl)(1-naphthalenyl))methanone results in increased response to organic substance], in Brain (PMID 27305347)
- ginsenoside Rg2 inhibits the reaction [[(3R)-((2,3-dihydro-5-methyl-3-((4-morpholinyl)methyl)pyrrolo-(1,2,3-de)-1,4-benzoxazin-6-yl)(1-naphthalenyl))methanone results in increased response to organic substance] which results in decreased expression of CNR1 protein], in Brain (PMID 27305347)
